Organism: Syntrophus aciditrophicus (strain SB)

Sub-pathway: (S)-dihydroorotate from bicarbonate
Step 2 of 3: Aspartate carbamoyltransferase catalytic subunit, gene pyrB (SYNAS_22110), UniProt Q2LVI4, EC 2.1.3.2
  carbamoyl phosphate + L-aspartate = N-carbamoyl-L-aspartate + phosphate + H(+) [RHEA:20013]
  Evidence for the pathway: by sequence model
Step 3 of 3: Dihydroorotase, gene pyrC (SYNAS_22120), UniProt Q2LVI3, EC 3.5.2.3
  (S)-dihydroorotate + H2O = N-carbamoyl-L-aspartate + H(+) [RHEA:24296]
  Cofactors: Zn(2+)
  Function: Catalyzes the reversible cyclization of carbamoyl aspartate to dihydroorotate.
  Evidence for the pathway: by sequence model

Sub-pathway: UMP from orotate
Step 2 of 2: Orotidine 5'-phosphate decarboxylase, gene pyrF (SYNAS_02780), UniProt Q2LQ82, EC 4.1.1.23
  orotidine 5'-phosphate + H(+) = UMP + CO2 [RHEA:11596]
  Evidence for the pathway: by sequence model

Pathway: UMP biosynthesis via de novo pathway (pyrimidine metabolism) in Syntrophus aciditrophicus (strain SB).
